MNXR94677: 1,2 diacylglycerol transport via flipping (periplasm to cytoplasm, n-C14:1)

Reaction: 1,2-Diacyl-sn-glycerol (ditetradec-7-enoyl, n-C14:1) (MNXM4940) [side 1] = 1,2-Diacyl-sn-glycerol (ditetradec-7-enoyl, n-C14:1) (MNXM4940) [side 2]
Mass and charge balanced. Transport between compartments.
Compounds:
- 1,2-Diacyl-sn-glycerol (ditetradec-7-enoyl, n-C14:1) (MNXM4940; biggM:12dgr141), C31H56O5, charge 0, SMILES CCCCCCC=CCCCCCC(=O)OCC(CO)OC(=O)CCCCCC=CCCCCCC

The same reaction in each source database:
- BiGG 12DGR141tipp (1,2 diacylglycerol transport via flipping (periplasm to cytoplasm, n-C14:1)): 1,2-Diacyl-sn-glycerol (ditetradec-7-enoyl, n-C14:1) [cytosol] = 1,2-Diacyl-sn-glycerol (ditetradec-7-enoyl, n-C14:1) [periplasm]
- ModelSEED rxn07914 (1,2 diacylglycerol transport via flipping (periplasm to cytoplasm, n-C14:1); 1,2 diacylglycerol transport via flipping (n-C14:1); 12DGR141tipp): 1,2-Diacyl-sn-glycerol ditetradec-7-enoyl [outside] = 1,2-Diacyl-sn-glycerol ditetradec-7-enoyl [inside]
